Graphical representation of JAK-STAT signaling pathway and therapeutic compounds suppressing it through the inhibition of one or several members of the family
The Use of JAK/STAT Inhibitors in Chronic Inflammatory Disorders. Giuseppina Caiazzo, et al. J Clin Med. 2023 Apr;12(8). PMC10142234, F1

Automatic matches of the figure's words to Homo sapiens gene names (unchecked): JAK1, TYK2, JAK2, JAK3
